Organism: Homo sapiens

Regulation collected from pathway and interaction resources:
Signalling regulators without a cited paper, each activates [this gene product]: CREB1, FOS, FXYD2, JUN, NFE2L2 [Wang]
SP1 (Transcription factor Sp1) activates (majority of sources) or inhibits [this gene product] [ENCODE-proximal, ExTRI, SIGNOR, TRRUST, DoRothEA confidence D; PMID 10864447, 21900384, 8660656]
THRB (Thyroid hormone receptor beta) induces transcription of [this gene product] [DoRothEA-A, ExTRI, HTRI, HTRIdb, TRRUST, DoRothEA confidence A; PMID 21393444, 9224811]
EGR1 (Early growth response protein 1) induces transcription of [this gene product] [PAZAR, RegNetwork, TRED, TRRUST, DoRothEA confidence A; PMID 10864447]
ESR1 (Estrogen receptor) induces transcription of [this gene product] [DoRothEA-A, HTRI, HTRIdb, PAZAR, DoRothEA confidence A; PMID 21393444]
SMAD3 (SMAD family member 3) induces transcription of [this gene product] [DoRothEA-A, HOCOMOCO, HTRI, HTRIdb, TRRUST, DoRothEA confidence A; PMID 21393444]
SMAD4 (SMAD family member 4) induces transcription of [this gene product] [DoRothEA-A, ExTRI, HTRI, HTRIdb, NTNU.Curated, TRRUST, DoRothEA confidence A; PMID 21393444]
THRA (Thyroid hormone receptor alpha) induces transcription of [this gene product] [HTRI, HTRIdb, DoRothEA confidence D; PMID 21393444]
Transcription factors without a cited paper, each regulates transcription of [this gene product]: ETS1 [PAZAR, RegNetwork, TRED, DoRothEA confidence A]
hsa-miR-214 targets the mRNA of [this gene product] [miRTarBase; PMID 23905773]
Small molecules without a cited paper, each acts on [this gene product]: 5329102 [CancerDrugsDB]
Binding partners, no direction known: CYP1A2 [HINT, HPRD; PMID 15680923, 9398194]; CYP2C19 [HINT, HPRD; PMID 15680923, 9398194]; CYP2C9 [BioGRID, HINT, HPRD; PMID 19448135, 9398194]; CYP2E1 [BioGRID, HINT, HPRD, Lit-BM-17; PMID 15980100, 15680923, 9398194]; PGRMC1 [HINT, IntAct; PMID 21081644, 35271311]; XRCC6 [HPRD, SPIKE; PMID 16169070]

Intercellular roles and location: intracellular, transmembrane

Target: POR
Identifier: P16435
Protein name: NADPH--cytochrome P450 reductase